Pathway figure: Shexiang Tongxin dropping pill protects against isoproterenol-induced myocardial ischemia in vivo and in vitro
Paper: Shexiang Tongxin dropping pill protects against isoproterenol-induced myocardial ischemia in vivo and in vitro. Jianyong Qi, et al. Oncotarget. 2017 Dec 12;8(65):108958-108969. PMC5752495, F8
Automatic matches of the figure's words to Homo sapiens gene names (unchecked): AKT3, AKT1, AKT2, CAMK2B, MAPK3, MAPK1

Caption: Isoproterenol induced myocardial ischemic injury in rats. STDP enhanced the phosphorylation of ERK1/2, but neither AKT nor CaMKII signaling pathway, leading to decrease myocardial injury. ⊗ Denotes non-participation of the signaling pathways.
